L-arginine(in) + L-glutamine(out) + Na(+)(out) = L-arginine(out) + L-glutamine(in) + Na(+)(in)
Rhea reaction RHEA:70835

Left side:
- L-arginine [L-argininium(1+)] (inside): CHEBI:32682; formula C6H15N4O2, charge 1; SMILES NC(=[NH2+])NCCC[C@H]([NH3+])C(=O)[O-]
- L-glutamine [L-glutamine zwitterion] (outside): CHEBI:58359; formula C5H10N2O3, charge 0; SMILES NC(=O)CC[C@H]([NH3+])C(=O)[O-]
- Na(+) [sodium(1+)] (outside): CHEBI:29101; formula Na, charge 1; SMILES [Na+]
Right side:
- L-arginine [L-argininium(1+)] (outside): CHEBI:32682; formula C6H15N4O2, charge 1; SMILES NC(=[NH2+])NCCC[C@H]([NH3+])C(=O)[O-]
- L-glutamine [L-glutamine zwitterion] (inside): CHEBI:58359; formula C5H10N2O3, charge 0; SMILES NC(=O)CC[C@H]([NH3+])C(=O)[O-]
- Na(+) [sodium(1+)] (inside): CHEBI:29101; formula Na, charge 1; SMILES [Na+]
Reaction SMILES (left to right): NC(=[NH2+])NCCC[C@H]([NH3+])C(=O)[O-].NC(=O)CC[C@H]([NH3+])C(=O)[O-].[Na+]>>NC(=[NH2+])NCCC[C@H]([NH3+])C(=O)[O-].NC(=O)CC[C@H]([NH3+])C(=O)[O-].[Na+]
Status: approved, transport across a membrane, chemically balanced.
Cross-references: MetaCyc TRANS-RXN66-1231

Enzymes curated in Swiss-Prot (6 proteins, 6 organisms):
- Homo sapiens (Human): SLC7A6, Y+L amino acid transporter 2 (Q92536; experimental; PMID:10903140)
- Danio rerio (Zebrafish) (Brachydanio rerio): slc7a6, Y+L amino acid transporter 2 (Q59I64; by similarity)
- Mus musculus (Mouse): Slc7a6, Y+L amino acid transporter 2 (Q8BGK6; by similarity)
- Rattus norvegicus (Rat): Slc7a6, Y+L amino acid transporter 2 (D3ZMM8; by similarity)
- Xenopus laevis (African clawed frog): slc7a6, Y+L amino acid transporter 2 (A1L3M3; by similarity)
- Xenopus tropicalis (Western clawed frog) (Silurana tropicalis): slc7a6, Y+L amino acid transporter 2 (Q28I80; by similarity)

Literature: PMID:10903140
